Causal activity model. Organism: Mus musculus.

1. cAMP-dependent protein kinase activity, enabled by Prkaca [PMID 11698644]
   Mlxipl => Mlxipl [PMID 11698644]
   occurs in: nucleoplasm
   part of: cAMP/PKA signal transduction [PMID 11698644]
   directly negatively regulates (-) step 2 (Mlx RNA polymerase II-specific DNA-binding transcription factor binding) [PMID 18606808]
   is causally upstream of, positive effect (+) step 4 (protein export from nucleus) [PMID 11698644, PMID 18606808]

2. RNA polymerase II-specific DNA-binding transcription factor binding, enabled by Mlx [PMID 18606808]
   input: Mlxipl [PMID 18606808]
   occurs in: nucleoplasm
   directly positively regulates (+) step 3 (Mlxipl DNA-binding transcription factor activity, RNA polymerase II-specific)

3. DNA-binding transcription factor activity, RNA polymerase II-specific, enabled by Mlxipl [PMID 18606808]
   occurs in: nucleoplasm [PMID 18606808]
   part of: positive regulation of transcription by RNA polymerase II [PMID 18606808]

4. protein export from nucleus
   ends in: cytosol [PMID 11698644]
   primary input: Mlxipl [PMID 11698644]; Sfn
   starts from: nucleoplasm [PMID 11698644]

5. protein binding, enabled by Sfn [PMID 18606808]
   input: Mlxipl [PMID 18606808]
   part of: cAMP/PKA signal transduction [PMID 18606808]; protein export from nucleus [PMID 18606808]
   small-molecule activator (+): adenosine 5'-monophosphate(2-) [PMID 26984404]

6. cAMP/PKA signal transduction
   occurs in: hepatocyte [PMID 11698644]
   negatively regulates (-) step 7 (positive regulation of transcription by RNA polymerase II)

7. positive regulation of transcription by RNA polymerase II
   positively regulates (+) transcription by RNA polymerase II [PMID 18606808]

8. nuclear export signal receptor activity, enabled by Xpo1 [PMID 12446771]
   part of: protein export from nucleus [PMID 18606808]

Gene products: Mlx, Mlxipl, Prkaca, Sfn, Xpo1

Model: Protein kinase A signaling 1 (Mouse)
Sourced from: R-HSA-163672